Relations of Homo sapiens MIR1261 in Comparative Toxicogenomics Database, through Pathway Commons

MIR1261 is affected by (-)-citrinin [PMID 30428381]; chromium(6+) [PMID 35101437]; ochratoxin A [PMID 30428381].